Organism: Homo sapiens

Regulation collected from pathway and interaction resources:
FOXA2 (Hepatocyte nuclear factor 3-beta) induces transcription of [this gene product] [ExTRI, NTNU.Curated; PMID 19082571]
ONECUT2 (One cut domain family member 2) represses transcription of [this gene product] [DoRothEA-A, ExTRI, HTRI, HTRIdb, TRRUST, DoRothEA confidence A; PMID 16831872]
PPARGC1B (Peroxisome proliferator-activated receptor gamma coactivator 1-beta) induces transcription of [this gene product] [NTNU.Curated; PMID 19082571]
SREBF1 (Sterol regulatory element-binding protein 1) induces transcription of [this gene product] [ExTRI, NTNU.Curated; PMID 19082571]
Binding partners, no direction known: FXR2 [HuRI, IntAct; PMID 25416956, 32296183]; HMG20A [HuRI, IntAct; PMID 25416956, 31515488, 32296183]; INS [HPRD, SPIKE; PMID 10497219, 16189514]; RAB27A [HINT, HPRD, HuRI, IntAct, Lit-BM-17; PMID 11773082, 11865063, 12176990, 33961781, 32296183, 12101244, 12590134, 24700782]; RAB27B [HINT, HPRD, SPIKE; PMID 11956164, 33961781, 16189514]; RAB3A [HINT, HPRD, Lit-BM-17, SPIKE; PMID 11865063, 33961781, 11773082, 12176990, 12590134, 26186194, 16189514]; RAB8A [HINT, HPRD, SPIKE; PMID 12176990, 23140275, 26824392, 29125462, 11773082, 16189514]; STXBP1 [HINT, HPRD, HuRI; PMID 15563604, 12590134]

Intercellular roles and location: intracellular, plasma membrane

Target: SYTL4
Identifier: Q96C24
Protein name: Synaptotagmin-like protein 4